Pathway: S-adenosylmethioninamine biosynthesis
Organism: Stenotrophomonas maltophilia (strain R551-3)

Class: Amine and polyamine biosynthesis

Sub-pathway: S-adenosylmethioninamine from S-adenosyl-L-methionine
Step 1 of 1: S-adenosylmethionine decarboxylase proenzyme, gene speD (Smal_3714), UniProt B4SLE4, EC 4.1.1.50
  S-adenosyl-L-methionine + H(+) = S-adenosyl 3-(methylsulfanyl)propylamine + CO2 [RHEA:15981]
  Cofactors: pyruvate
  Function: Catalyzes the decarboxylation of S-adenosylmethionine to S-adenosylmethioninamine (dcAdoMet), the propylamine donor required for the synthesis of the polyamines spermine and spermidine from the diamine putrescine.
  Evidence for the pathway: by sequence model
